Organism: Homo sapiens

Receptors in cell-cell communication lists:
- FFAR4 (Free fatty acid receptor 4): listed by MetaLinksDB; metabolite binding; score 900

Ligand: Docosapentaenoic acid (22n-3)